Drought escape (DE) via ABA-independent pathway

Organism: Oryza sativa
Source: Plant Reactome R-OSA-9928946

Besides the ABA-dependent pathway, the ABA-independent pathway may also be involved in the control of drought escape (DE) in rice. OsELF3, OsGI, OsPRR37, and OsMADS50, which are involved in DE, were induced by mild water deficit but not by ABA (Du et al., 2018).
PMID: 37147799, 29366830

Part of: Mild drought

Steps (the source gives no order; links and order are inferred where one step's product is used by another):

Step 1. Expression of ELF3 (ABA-independent)
Outputs: ELF3 (HD3B)
Location: nucleoplasm
Mild water deficit induces the transcript levels of OsELF3, which acts as a negative regulator of Ghd7 (Du et al., 2018).
PMID: 29366830
Leads to: step 2

Step 2. Expression of PRR37 (ABA-independent)
Outputs: PRR37
Location: nucleoplasm
Negative regulators: ELF3 (HD3B) | Mild drought [cytosol]
OsPRR37, repressed by mild water deficit, suppresses the expression of Ehd1 but induces HD1 (Du et al., 2018).
PMID: 29366830
Leads to: step 5, step 6

Step 3. Expression of MADS50 (ABA-independent)
Outputs: MADS50
Location: nucleoplasm
Mild water deficit induces OsMADS50, which promotes drought escape by repressing HD1 but inducing the transcript levels of Ehd1 and OsMADS14/15/18/22, which finally contributed to the induction of HD3a and RFT1 (Du et al., 2018).
PMID: 29366830
Leads to: step 6

Step 4. Expression of OsGI (ABA-independent)
Outputs: OsGI
Location: nucleoplasm
Activators (+): Mild drought [cytosol]
Mild water deficit induces the expression of OsGI, which activates Ehd1 but suppresses HD1, thus helping to upregulate HD3a and RFT1 (Du et al., 2018).
PMID: 29366830
Leads to: step 5, step 6

Step 5. Expression of Ehd1 (ABA-independent)
Outputs: Ehd1
Location: nucleoplasm
Activators (+): OsGI
Negative regulators: PRR37
Under mild drought conditions, the expression of Ehd1 is activated by OsGI and MADS50 but repressed by PRR37 (Du et al., 2018).
PMID: 29366830
Leads to: step 8

Step 6. Expression of Hd1 (ABA-independent)
Outputs: Hd1
Location: nucleoplasm
Activators (+): PRR37
Negative regulators: MADS50 | OsGI
Expression of Hd1 is positively regulated by PRR37 but negatively regulated by OsGI and MADS50 (Du et al., 2018).
PMID: 29366830
Leads to: step 8

Step 7. Expression of Ghd7 (ABA-independent)
Outputs: Ghd7
Location: nucleoplasm
Mild water deficit induces the transcript levels of OsELF3, which acts as a negative regulator of Ghd7 (Du et al., 2018).
PMID: 29366830
Leads to: step 8

Step 8. Expression of florigens (ABA-independent)
Outputs: Florigens
Location: nucleoplasm
Activators (+): Ehd1
Negative regulators: Ghd7 | Hd1
ABA-independent drought escape mechanism involves induced expression of florigens via Ehd1 and MADS-box transcription regulators. GHD7 and Hd1 cause repression of florigens (Du et al., 2018).
Where:
  Florigens = any of Hd3a, RFT1
PMID: 29366830

Members (9): EHD1, GHD7, GI, HD1, HD3A, HD3B, MADS50, PRR37, RFT1